glycogen synthase kinase 3 beta
KEGG ortholog K03083
Symbol: GSK3B
EC: 2.7.11.26

[Pathways]
* EGFR tyrosine kinase inhibitor resistance (map01521)
* ErbB signaling pathway (map04012)
* Chemokine signaling pathway (map04062)
* Cell cycle (map04110)
* mTOR signaling pathway (map04150)
* PI3K-Akt signaling pathway (map04151)
* Wnt signaling pathway (map04310)
* Hedgehog signaling pathway (map04340)
* Hedgehog signaling pathway - fly (map04341)
* Axon guidance (map04360)
* Hippo signaling pathway (map04390)
* Focal adhesion (map04510)
* IgSF CAM signaling (map04517)
* Integrin signaling (map04518)
* Cadherin signaling (map04519)
* Signaling pathways regulating pluripotency of stem cells (map04550)
* IL-17 signaling pathway (map04657)
* T cell receptor signaling pathway (map04660)
* B cell receptor signaling pathway (map04662)
* Circadian rhythm - fly (map04711)
* Neurotrophin signaling pathway (map04722)
* Dopaminergic synapse (map04728)
* map04900 (map04900)
* Insulin signaling pathway (map04910)
* Melanogenesis (map04916)
* Prolactin signaling pathway (map04917)
* Thyroid hormone signaling pathway (map04919)
* Insulin resistance (map04931)
* Non-alcoholic fatty liver disease (map04932)
* Cushing syndrome (map04934)
* Growth hormone synthesis, secretion and action (map04935)
* Alcoholic liver disease (map04936)
* Alzheimer disease (map05010)
* Prion disease (map05020)
* Pathways of neurodegeneration - multiple diseases (map05022)
* Shigellosis (map05131)
* Yersinia infection (map05135)
* Hepatitis C (map05160)
* Measles (map05162)
* Human cytomegalovirus infection (map05163)
* Human papillomavirus infection (map05165)
* Kaposi sarcoma-associated herpesvirus infection (map05167)
* Pathways in cancer (map05200)
* Colorectal cancer (map05210)
* Endometrial cancer (map05213)
* Prostate cancer (map05215)
* Basal cell carcinoma (map05217)
* Breast cancer (map05224)
* Hepatocellular carcinoma (map05225)
* Gastric cancer (map05226)
* Diabetic cardiomyopathy (map05415)
* Lipid and atherosclerosis (map05417)

[Functional classification]
* KEGG Orthology (KO) > Brite Hierarchies > Protein families: metabolism > Protein kinases
* KEGG Orthology (KO) > Brite Hierarchies > Protein families: genetic information processing > Chromosome and associated proteins
* Enzymes > 2. Transferases > 2.7  Transferring phosphorus-containing groups > 2.7.11  Protein-serine/threonine kinases > 2.7.11.26  tau-protein kinase
* Protein kinases > Serine/threonine kinases: CMGC group > GSK family [OT]
* Chromosome and associated proteins > Eukaryotic type > Centrosome formation proteins > Kinases and associated factors

[Genes in model organisms]
* Homo sapiens (human): GSK3B
* Mus musculus (house mouse): Gsk3b
* Drosophila melanogaster (fruit fly): sgg, gskt
* Caenorhabditis elegans (nematode): C44H4.6, gskl-1, gsk-3
* Arabidopsis thaliana (thale cress): SK41, SK42
* Rattus norvegicus (rat): Gsk3b
* Danio rerio (zebrafish): gsk3ba, gsk3bb
* Schizosaccharomyces pombe (fission yeast): gsk31, gsk3
* Oryza sativa japonica (Japanese rice): 4334738

[Cross-references]
* GO: 0050321

[References]
* Stambolic V and Woodgett JR. Mitogen inactivation of glycogen synthase kinase-3 beta in intact cells via serine 9 phosphorylation. Biochem J 303 ( Pt 3):701-4 (1994) PMID:7980435
* Bobinnec Y et al. Shaggy/GSK-3beta kinase localizes to the centrosome and to specialized cytoskeletal structures in Drosophila. Cell Motil Cytoskeleton 63:313-20 (2006) doi:10.1002/cm.20128
